SLITRK1: pathway-derived functional interactions
Reactome functional interaction network. Organism: Homo sapiens.

- SLITRK1 is functionally linked, without direction, to [same complex, shared input] PTPRD.